ER-Phagosome pathway

Organism: Homo sapiens
Source: Reactome R-HSA-1236974; GO: antigen processing and presentation of exogenous peptide antigen via MHC class I, TAP-dependent (GO:0002479)

The other TAP-dependent cross-presentation mechanism in phagocytes is the endoplasmic reticulum (ER)-phagosome model. Desjardins proposed that ER is recruited to the cell surface, where it fuses with the plasma membrane, underneath phagocytic cups, to supply membrane for the formation of nascent phagosomes (Gagnon et al. 2002). Three independent studies simultaneously showed that ER contributes to the vast majority of phagosome membrane (Guermonprez et al. 2003, Houde et al. 2003, Ackerman et al. 2003). The composition of early phagosome membrane contains ER-resident proteins, the components required for cross-presentation. This model is similar to the phagosome-to-cytosol model in that Ag is translocated to cytosol for proteasomal degradation, but differs in that antigenic peptides are translocated back into the phagosome (instead of ER) for peptide:MHC-I complexes. ER fusion with phagosome introduces molecules that are involved in Ag transport to cytosol (Sec61) and proteasome-generated peptides back into the phagosome (TAP) for loading onto MHC-I.
Although the ER-phagosome pathway is controversial, the concept remains attractive as it explains how peptide-receptive MHC-I molecules could intersect with a relatively high concentration of exogenous antigens, presumably a crucial prerequisite for efficient cross-presentation (Basha et al. 2008).
Evidence (PubMed): 14561893, 14508490, 22915823, 12151002, 15845646, 17027300, 16213220, 12669019, 18006660, 18802471, 15728715, 14508489, 20171863

Parent pathway: Antigen processing-Cross presentation

Steps in order:

1. Transport of SEC22B, TAP and PLC from ER to ERGIC
Equation: TAP [endoplasmic reticulum membrane] + TAPBP [lumenal side of endoplasmic reticulum membrane] + SEC22B [endoplasmic reticulum membrane] + CALR [lumenal side of endoplasmic reticulum membrane] -> TAP [endoplasmic reticulum-Golgi intermediate compartment membrane] + SEC22B [endoplasmic reticulum-Golgi intermediate compartment membrane] + TAPBP [endoplasmic reticulum-Golgi intermediate compartment membrane] + CALR [endoplasmic reticulum-Golgi intermediate compartment membrane]
In DCs subset of ER proteins including MHC-I peptide loading complex (PLC) and transporter associated with antigen processing (TAP) transit to phagosomes via the intermediate compartment ER-Golgi intermediate compartment (ERGIC) (Cebrian et al. 2011). TAP exits the ER in COPII vesicles in association with MHC class I, and that peptide translocation by TAP and binding to class I can occur in post-ER compartments (Ghanem et al. 2010). SEC22B, an ER-resident SNARE is required for the transport of PLC from ERGIC (Cebrian et al. 2011), but this step does not deliver MHC-I (Nair-Gupta et al. 2014). Instead, MHC-I are recruited from an endosomal recycling compartment (ERC), which is marked by Rab11a, VAMP3/cellubrevin, and VAMP8/endobrevin that holds large reserves of MHC-I. This step is dependent on TLR signalling (Nair-Gupta et al. 2014).
Where:
  TAP = complex of TAP1, TAP2
Evidence (PubMed): 21098634, 22153078, 25083866
Leads to: step 2

2. SEC22B, CALR, STX4, TAP and TAPBP bind
Equation: STX4 [phagocytic vesicle membrane] + TAP [endoplasmic reticulum-Golgi intermediate compartment membrane] + SEC22B [endoplasmic reticulum-Golgi intermediate compartment membrane] + TAPBP [endoplasmic reticulum-Golgi intermediate compartment membrane] + CALR [endoplasmic reticulum-Golgi intermediate compartment membrane] -> CALR:SEC22B:STX4:TAP:TAPBP [phagocytic vesicle membrane]
The interaction between the two compartments could involve either direct fusion of ER stacks to phagosomes (Phgs) or vesicular intermediates. In both cases, a fusion event between the ER or ER-derived membrane vesicles and Phgs must occur. The SNARE SEC22B localizes to the ER-Golgi intermediate compartment (ERGIC) and interacts with SNARE syntaxin 4 (STX4) on phagosomes (Phgs), mediating the recruitment of subset of ER components including transporter associated with antigen processing (TAP), to phagosomes (Cebrian et al. 2011).
Where:
  CALR:SEC22B:STX4:TAP:TAPBP = complex of STX4, TAP, SEC22B, TAPBP, CALR
Evidence (PubMed): 22153078
Leads to: step 3

3. CALR, TAP, TAPBP dissociate from SEC22B:STX4
Equation: CALR:SEC22B:STX4:TAP:TAPBP -> TAPBP + SEC22B:STX4 + TAP + CALR
Takes place in: phagocytic vesicle membrane
The interaction between the two compartments involves either direct fusion of ER stacks to phagosomes (Phgs) or vesicular intermediates. In both cases, a fusion event between the ER or ER-derived membrane vesicles and Phgs must occur. The SNARE SEC22B localizes to the ER-Golgi intermediate compartment (ERGIC) and interacts with SNARE syntaxin 4 (STX4) on phagosomes (Phgs), mediating the recruitment of subset of ER components including transporter associated with antigen processing (TAP), to phagosomes (Cebrian et al. 2011).
Where:
  SEC22B:STX4 = complex of STX4, SEC22B
Evidence (PubMed): 22153078
Leads to: step 7

4. Egress of internalized antigen to the cytosol via sec61
Equation: partially digested Ag [phagolysosome] -> partially digested Ag [cytosol]
Catalysed by: Translocon [phagocytic vesicle membrane], transmembrane transporter activity
Fusion of the maturing phagosome with the ER mediates the exchange of materials resulting in the formation of a hybrid ER-phagosome compartment (Gagnon et al. 2002, Guermonprez et al. 2003, Houde et al. 2003, Ackerman et al. 2003, Blanchard et al. 2010). This hybrid contains the retrotranslocon factor Sec61 that mediates the access of proteasomes on the cytosolic surface of the phagosome. Using fluorescence imaging, Houde et al. (2003) provided evidence for the role of Sec61 in the retrotranslocation of internalized exogenous proteins from phagosomes to the cytoplasmic face of J774 macrophages. Sec61 factor is a heterotrimeric complex composed of alpha, beta and gamma subunits forming the core of the mammalian ER translocon (Greenfield et al. 1999). Oligomers of the Sec61 complex form a transmembrane channel involved in the retrotranslocation of misfolded proteins from ER to the cytosol for degradation, and thus it has been proposed that Sec61 might be involved in the translocation of proteins in phagosomes to the cytosol (Kasturi et al. 2008).
Where:
  Translocon = complex of SEC61 alpha, SEC61B, SEC61G
  SEC61 alpha = any of SEC61A1, SEC61A2
Evidence (PubMed): 18425099, 14508490, 10212142, 20869317
Follows, from another pathway: Partial proteolysis of antigen in phagolysosomes (in Cross-presentation of particulate exogenous antigens (phagosomes))
Leads to: step 5, step 6

5. Proteasomal cleavage of substrate (26S proteasome catalyst)
Equation: K48polyUb-partially digested Ag -> L-amino acid + oligopeptide fragment (8-16aa) + ubiquitin
Takes place in: cytosol
Catalysed by: 26S proteasome, endopeptidase activity
Proteasomes are usually localized to the cytoplasm but are also present in the nucleus and ER. Houde et al. (2003) investigated the distribution of proteasomes in J774 macrophages and observed them on phagosomes. The proteasomes present on phagosomes may not come directly from ER, but instead assemble on phagosomes to play a function at a precise point during phagolysosomal biogenesis. Houde et al. also observed polyubiquitinated proteins on the cytoplasmic side of phagosomes and highlighted the link between the ubiquitination process and proteasomal degradation; translocated peptides are ubiquitinated and processed by the proteasome complex assembled on the cytoplasmic side of phagosomes, leading to the generation of MHC class I binding peptides.
Where:
  L-amino acid = L-alpha-amino acid zwitterion
  oligopeptide fragment (8-16aa) = oligopeptide
  ubiquitin = any of RPS27A(1-76), UBA52(1-76), UBB(1-76), UBB(77-152), UBB(153-228), UBC(1-76), UBC(77-152), UBC(153-228), UBC(229-304), UBC(305-380), UBC(381-456), UBC(457-532), UBC(533-608), UBC(609-684)
  26S proteasome = complex of 20S CP, 19S regulatory particle
  20S CP = complex of 2 20S CP inner ring, 2 20S CP outer ring
  20S CP inner ring = complex of PSMB3, PSMB7, PSMB5, PSMB6, PSMB4, PSMB2, PSMB1
  20S CP outer ring = complex of PSMA6, PSMA3, PSMA7, PSMA1, PSMA5, PSMA2, PSMA4
  19S regulatory particle = complex of 19S RP lid, 19S RP base
  19S RP lid = complex of PSMD8, LP2
  LP2 = complex of 19S RP Lid Module 1, 19S RP LP3
  19S RP Lid Module 1 = complex of PSMD11, RPN8:RPN5:RPN9:RPN11
  RPN8:RPN5:RPN9:RPN11 = complex of PSMD14, PSMD7, PSMD12, PSMD13
  19S RP LP3 = complex of PSMD6, PSMD3, SEM1
  19S RP base = complex of ADRM1, PSMD1, RPT5:RPT4, PSMC2:PSMC1:PSMD2, RPT3:RPT6
  RPT5:RPT4 = complex of PSMC6, PSMC3
  PSMC2:PSMC1:PSMD2 = complex of RPT1:RPT2, PSMD2
  RPT1:RPT2 = complex of PSMC1, PSMC2
  RPT3:RPT6 = complex of PSMC5, PSMC4
Follows, from another pathway: Escape of antigens from phagosome to cytosol (in Cross-presentation of particulate exogenous antigens (phagosomes))
Leads to: step 7

6. Proteasomal cleavage of partially digested antigen (immunoproteasome catalyst)
Equation: H2O + partially digested Ag -> oligopeptide fragment (3-7aa) + oligopeptide fragment (8-16aa) + oligopeptide
Takes place in: cytosol
Catalysed by: Immunoproteasome, endopeptidase activity (active unit: PSMB10, PSMB8, PSMB9)
Proteasomal degradation generates antigenic peptides that can be loaded on to class I major histocompatibility complex (MHC I) molecules and presented externally to cytotoxic CD8+ T lymphocytes (CTLs) (reviewed by Embgenbroich M & Burgdorf S 2018). The proteasome complex consists of a 20S proteolytic core particle (CP) that can associate with regulatory particles (RPs) like the 19S RP or PA28 RP, with one or two RPs attaching to the 20S CP (Zhao J et al. 2022; Adolf F et al., 2024; reviewed by Watanabe A et al., 2022).
This Reactome event shows Ub-independent processing of internalized partially-digested antigens by the immunoproteasome complex, a specialized form of the proteasome, in which the standard catalytic subunits PSMB6 (β1), PSMB7 (β2), and PSMB5 (β5) of 20S CP are replaced with PSMB9 (β1i), PSMB10 (β2i), and PSMB8 (β5i), respectively (Shin EC et al., 2006; Bai M et al., 2014; Santos R et al., 2017). This variation of the core particle is known as 20S iCP. Immunoproteasomes utilize the PA28 regulatory particle to degrade substrates (Lesne J et al., 2020; Chen J et al., 2021). The catalytic and regulatory subunits of immunoproteasomes are constitutively expressed in various immune cells, such as T cells, B cells, and antigen-presenting cells (Inholz K et al., 2024; reviewed by McCarthy MK & Weinberg JB 2015). Their expression is also induced by pro-inflammatory cytokines such as interferon-gamma (IFNγ), type I interferons, and tumor necrosis factor alpha (TNFα) in infected cells (Heink S et al. 2005; Niewerth D et al., 2014; reviewed by Kimura H et al. 2015; McCarthy MK & Weinberg JB 2015). While both standard catalytic β subunits of 20S CP and their immunoproteasome counterparts of 20S iCP exhibit caspase-like, trypsin-like, and chymotrypsin-like proteolytic activities, immunoproteasomes possess enhanced chymotrypsin- and trypsin-like activities, alongside with the reduced caspase-like activity (Cascio P et al., 2001; Kim S et al., 2022). These distinct enzymatic properties of immunoproteasomes generate C-terminal cleavage patterns that enhance loading of peptides onto MHC class I for immune presentation to killer T cells (reviewed in Tomko and Hochstrasser 2013). The peptides generated by the proteasome are either of the ideal length for binding to MHC class I molecules, ranging from 8 to 9 amino acids or can be further cleaved by cytoplasmic aminopeptidases, including leucine aminopeptidase, puromycin-sensitive aminopeptidase, bleomycin hydrolase, and tripeptidyl peptidase II (Hearn A et al., 2010; Kim E et al., 2010). Within the endoplasmic reticulum (ER), extended peptides can be further trimmed by ER-resident aminopeptidases (ERAP1 and ERAP2) before being loaded onto MHC class I molecules (Rock KL et al., 2004; Saveanu L et al., 2005; Hearn A et al., 2010).
Where:
  oligopeptide fragment (3-7aa) = oligopeptide
  Immunoproteasome = complex of 20S immunoproteasome core particle, PSME1:PSME2 heteroheptamer
  20S immunoproteasome core particle = complex of 2 20S CP immunoproteasome inner ring, 2 20S CP outer ring
  20S CP immunoproteasome inner ring = complex of PSMB9, PSMB10, PSMB3, PSMB8, PSMB7, PSMB6, PSMB4
  PSME1:PSME2 heteroheptamer = complex of 4 PSME1, 3 PSME2
Evidence (PubMed): 25688236, 15944226, 38600324, 33531497, 29167449, 38458995, 11350924, 33262340, 15224092, 25033340, 23495936, 30061897, 20351195, 15908954, 19917696, 17039255, 35563886, 35799704, 26636107, 35858375, 24418325
Follows, from another pathway: Escape of antigens from phagosome to cytosol (in Cross-presentation of particulate exogenous antigens (phagosomes)); Formation of the immunoproteasome (in Proteasome assembly)
Leads to: step 7

7. Translocation of antigenic peptides back to phagosomes via TAP
Equation: oligopeptide fragment (8-16aa) [cytosol] + H2O [cytosol] + 2 ATP [cytosol] -> 2 ADP [cytosol] + oligopeptide fragment [phagocytic vesicle] + 2 Pi [cytosol]
Catalysed by: TAP [phagocytic vesicle membrane], ABC-type peptide antigen transporter activity (EC 7.4.2.14)
After processing by the proteasome, some of the oligopeptides could be reinternalized to the phagosome lumen of the same phagosome through the TAP complex probably acquired during ER-phagosome fusion. Guermonprez et al. (2003) tested this model and observed abundant TAP complex in early phagosomes and its reduction over time. Electron microscopy analysis of purified phagosomes also showed the insertion of TAP2 into the phagosomal membrane.
Evidence (PubMed): 14508489
Leads to: step 10

8. IKKB phosphorylates SNAP23
Equation: SNAP23 [phagocytic vesicle membrane] + ATP [cytosol] -> ADP [cytosol] + p-S95-SNAP23 [phagocytic vesicle membrane]
Catalysed by: CHUK:IKBKB:IKBKG [cytosol], protein serine/threonine kinase activity (active unit: IKBKB) (EC 2.7.11.-)
Activated by: oligo-MyD88:TIRAP:BTK:activated TLR [plasma membrane]
A major reserve of MHC-I in dendritic cells reside within the endocytic recycling compartments (ERC). MHC-I trafficking to the ERC is regulated by the activity of Rab11a and subsequent trafficking from ERC to phagosomes is controlled by TLR-MyD88-IKK2-dependent phosphorylation of phagosomal SNAP23. Toll-like receptor (TLR) signalling regulate cross-presentation as they regulate phagocytosis and phagolysosomal fusion (Nair et al. 2011). MHC-I bearing ERC are enriched with R-SNAREs like RAB11a, VAMP3, and VAMP8. These SNARE molecules can interact with Q-SNARE SNAP23 present on phagosomes and this mediates membrane fusion. This interaction of SNAP23 with R-SNAREs require phosphorylation of SNAP23 (on Ser-95) by IKK2, and IKK2 is activated by TLR signalling. SNAP23 phosphorylation may increase SNAP23 binding to SNAREs. It may also regulate platelet and mast cell secretion (Karim et al. 2013, Suziki & Verma 2008).
Where:
  p-S95-SNAP23: with O-phospho-L-serine at 95
  CHUK:IKBKB:IKBKG = complex of CHUK, IKBKG, IKBKB
  oligo-MyD88:TIRAP:BTK:activated TLR = complex of activated TLR2/4:p-4Y-MAL:PI(4,5)P2:BTK, MyD88 oligomer
  activated TLR2/4:p-4Y-MAL:PI(4,5)P2:BTK = complex of 2 BTK, 2 p-4Y-TIRAP:PI(4,5)P2, Activated TLR1:2 or TLR 2:6 heterodimers or TLR4 homodimer
  p-4Y-TIRAP:PI(4,5)P2 = complex of p-4Y-TIRAP, PIP2
  p-4Y-TIRAP: with O4'-phospho-L-tyrosine at 86, O4'-phospho-L-tyrosine at 106, O4'-phospho-L-tyrosine at 159, O4'-phospho-L-tyrosine at 187
  PIP2 = 1-phosphatidyl-1D-myo-inositol 4,5-bisphosphate(5-)
  Activated TLR1:2 or TLR 2:6 heterodimers or TLR4 homodimer = any of TLR1:TLR2:TLR1/2 ligand:CD14, TLR6:TLR2:ligand:CD14:CD36, TLR4:LY96:LPS:CD14, TLR4:LY96:endogenous DAMP
  TLR1:TLR2:TLR1/2 ligand:CD14 = complex of TLR1:TLR2, TLR1:TLR2 ligand:CD14
  TLR1:TLR2 = complex of TLR2, TLR1
  TLR1:TLR2 ligand:CD14 = complex of GPI-N345-CD14, TLR1:TLR2 recognized ligand
  GPI-N345-CD14: with N-asparaginyl-glycosylphosphatidylinositolethanolamine at 345
  TLR1:TLR2 recognized ligand = any of PorB Homotrimer, Triacyl lipopeptide
  PorB Homotrimer = complex of 3 Major outer membrane protein P (porB)
  TLR6:TLR2:ligand:CD14:CD36 = complex of TLR6/2 ligand:CD14:CD36, TLR6:TLR2
  TLR6/2 ligand:CD14:CD36 = complex of TLR6:TLR2 recognized ligand, GPI-N345-CD14, 4xPalmC-CD36
  TLR6:TLR2 recognized ligand = any of Clostridial peptidoglycan, Diacyl lipopeptide, LTA, mip
  Clostridial peptidoglycan = peptidoglycan
  LTA = lipoteichoic acid
  4xPalmC-CD36: with S-palmitoyl-L-cysteine at 3, S-palmitoyl-L-cysteine at 464, S-palmitoyl-L-cysteine at 466, S-palmitoyl-L-cysteine at 7
  TLR6:TLR2 = complex of TLR2, TLR6
  TLR4:LY96:LPS:CD14 = complex of 2 TLR4:LY96, 2 LPS, CD14
  TLR4:LY96 = complex of 2xN4GlycoAsn-LY96, 2xN4GlycoAsn-TLR4
  2xN4GlycoAsn-LY96: with N4-glycosyl-L-asparagine at 26, N4-glycosyl-L-asparagine at 114
  2xN4GlycoAsn-TLR4: with N4-glycosyl-L-asparagine at 526, N4-glycosyl-L-asparagine at 575
  LPS = lipopolysaccharide
  CD14 = any of CD14(20-345), GPI-N345-CD14
  TLR4:LY96:endogenous DAMP = any of HMGB1:TLR4:MD2, S100A1:TLR4:LY96, TLR4:MD2:calprotectin, TLR4:LY96:cleaved fibrinogen
  HMGB1:TLR4:MD2 = complex of TLR4:LY96, HC23,45-HMGB1
  HC23,45-HMGB1: with L-cystine (cross-link) at 23
  S100A1:TLR4:LY96 = complex of TLR4:LY96, S100A1 dimer:Ca(2+)
  S100A1 dimer:Ca(2+) = complex of 4 Ca2+, 2 S100A1
  TLR4:MD2:calprotectin = complex of calprotectin, TLR4:LY96
  calprotectin = complex of S100A8, S100A9
  TLR4:LY96:cleaved fibrinogen = complex of TLR4:LY96, FGA, FGB, FGG
  FGA, FGB, FGG = any of FGA(20-35), FGB(31-44), FGG
  MyD88 oligomer = complex of 6 MyD88
Evidence (PubMed): 18692471, 23613522, 25083866, 21762455, 24319447
Leads to: step 9

9. Fusion of ERC and phagosome
Equation: VAMP8,VAMP3 [recycling endosome membrane] + p-S95-SNAP23 [phagocytic vesicle membrane] + Class I MHC HC:B2M:Erp57 [recycling endosome membrane] -> Class I MHC HC:B2M:Erp57 [phagocytic vesicle membrane] + p-S95-SNAP23:VAMP8,VAMP3 [phagocytic vesicle membrane]
Recycling endosome-localized R-SNARE protein like RAB11a, VAMP3, and VAMP8 dock with target phagosome membrane Q-SNARE protein SNAP23. MHC-I present on the recycling endosomes would be delivered to phagosomes during this process.
Where:
  VAMP8,VAMP3 = any of VAMP3, VAMP8
  Class I MHC HC:B2M:Erp57 = complex of PDIA3, B2M(21-119), Class I MHC heavy chain (MHC HC)
  Class I MHC heavy chain (MHC HC) = any of HLA-A, HLA-C, HLA-E, HLA-F, HLA-G, class I MHC B7 (HLA-B), HLA-H
  p-S95-SNAP23:VAMP8,VAMP3 = complex of p-S95-SNAP23, VAMP8,VAMP3
Evidence (PubMed): 25083866
Leads to: step 10

10. Peptide loading on MHC class I in phagosome
Equation: Class I MHC HC:B2M:Erp57 [phagocytic vesicle membrane] + oligopeptide fragment [phagocytic vesicle] -> Ag peptide bound class I MHC [phagocytic vesicle membrane]
Peptides translocated back into the phagosomal lumen are loaded onto MHC class I molecules. Guermonprez et al. (2003) detected the components of the peptide loading complex (TAP, tapasin, calreticulin and ERp57) together with MHC class I in purified early phagosomes. They observed peptide loading in the presence of ATP in purified phagosomes expressing HLA-A2, incubated with iodinated S-9-L peptide. From these experiments they concluded that TAP-imported peptides can be loaded on MHC class I molecules in the lumen of phagosomes. Houde et al. (2003) also observed OVA peptide SIINFEKL:MHC-I complex in the phagosome lumen.
Where:
  Ag peptide bound class I MHC = complex of Class I MHC HC:B2M, oligopeptide fragment
  Class I MHC HC:B2M = complex of B2M(21-119), Class I MHC heavy chain (MHC HC)
Evidence (PubMed): 14508490, 14508489
Leads to: step 11

11. Export of peptide loaded MHC class I complex to PM
Equation: Ag peptide bound class I MHC [phagocytic vesicle membrane] -> Antigen peptide bound class I MHC [plasma membrane]
Exogenous antigen loaded class I MHC molecules in phagosomes may be delivered to the surface by membrane recycling machinery.
Where:
  Antigen peptide bound class I MHC = complex of Antigen, Beta-2-microglobulin:class I MHC heavy chain Complex
  Beta-2-microglobulin:class I MHC heavy chain Complex = complex of B2M(21-119), MHC Class I
  MHC Class I = any of HLA-A, HLA-E, HLA-F, HLA-G, class I MHC B7 (HLA-B), HLA-C, HLA-H
Evidence (PubMed): 14508490, 19217269

Members (83): ADRM1, B2M, BTK, CALR, CD14, CD36, CHUK, FGA, FGB, FGG, HLA-A, HLA-B, HLA-C, HLA-E, HLA-F, HLA-G, HLA-H, HMGB1, IKBKB, IKBKG, LY96, MYD88, PDIA3, PSMA1, PSMA2, PSMA3, PSMA4, PSMA5, PSMA6, PSMA7, PSMB1, PSMB10, PSMB2, PSMB3, PSMB4, PSMB5, PSMB6, PSMB7, PSMB8, PSMB9, PSMC1, PSMC2, PSMC3, PSMC4, PSMC5, PSMC6, PSMD1, PSMD11, PSMD12, PSMD13, PSMD14, PSMD2, PSMD3, PSMD6, PSMD7, PSMD8, PSME1, PSME2, RPS27A, S100A1, S100A8, S100A9, SEC22B, SEC61A1, SEC61A2, SEC61B, SEC61G, SEM1, SNAP23, STX4, TAP1, TAP2, TAPBP, TIRAP, TLR1, TLR2, TLR4, TLR6, UBA52, UBB, UBC, VAMP3, VAMP8
Neisseria meningitidis MC58 genes: porB
Chlamydia trachomatis D/UW-3/CX genes: mip